ModelSEED biochemistry: compounds

9-HEPE (cpd44199): formula C20H29O3, charge -1, mass 317.447; SMILES CC/C=C\C/C=C\C/C=C\CC(O)/C=C/C=C\CCCC(=O)[O-]; InChIKey OXOPDAZWPWFJEW-IMCWFPBLSA-M; synonyms (+/-)9-HEPE; (5Z,7E,11Z,14Z,17Z)-9-hydroxyicosapentaenoate; 9-hydroxy-(5Z,7E,11Z,14Z,17Z)-eicosapentaenoate; 9-hydroxy-(5Z,7E,11Z,14Z,17Z)-icosapentaenoate; MetaCyc 9-HEPE; reaction: O2 + Eicosapentaenoic acid + Donor-H2 <=> H2O + Acceptor + 9-HEPE (rxn57665)
12-HEPE (cpd44200): formula C20H29O3, charge -1, mass 317.447; SMILES CC/C=C\C/C=C\CC(O)/C=C/C=C\C/C=C\CCCC(=O)[O-]; InChIKey MCRJLMXYVFDXLS-QGQBRVLBSA-M; synonyms (+/-)12-HEPE; (5Z,8Z,10E,14Z,17Z)-12-hydroxyicosa-5,8,10,14,17-pentaenoate; 12-hydroxy-(5Z,8Z,10E,14Z,17Z)-eicosapentaenoate; 12-hydroxyicosa-5Z,8Z,10E,14Z,17Z-pentaenoate; MetaCyc 12-HEPE
15-HEPE (cpd44201): formula C20H29O3, charge -1, mass 317.447; SMILES CC/C=C\CC(O)/C=C/C=C\C/C=C\C/C=C\CCCC(=O)[O-]; InChIKey WLKCSMCLEKGITB-XWJJKCKWSA-M; synonyms (+/-)15-HEPE; (5Z,8Z,11Z,13E,17Z)-15-hydroxyeicosa-5,8,11,13,17-pentaenoate; (5Z,8Z,11Z,13E,17Z)-15-hydroxyicosa-5,8,11,13,17-pentaenoate; 15-hydroxy-5Z,8Z,11Z,13E,17Z-eicosapentaenoate; MetaCyc 15-HEPE
8-HEPE (cpd44202): formula C20H29O3, charge -1, mass 317.447; SMILES CC/C=C\C/C=C\C/C=C\C=C\C(O)C/C=C\CCCC(=O)[O-]; InChIKey WLOUCHKFBGGNEB-GXIKJMEPSA-M; synonyms (+/-)8-HEPE; (5Z,9E,11Z,14Z,17Z)-8-hydroxyicosa-5,9,11,14,17-pentaenoate; (5Z,9E,11Z,14Z,17Z)-8-hydroxyicosapentaenoate; 8-hydroxy-(5Z,9E,11Z,14Z,17Z)-eicosapentaenoate; MetaCyc 8-HEPE; reaction: O2 + Eicosapentaenoic acid + Donor-H2 <=> H2O + Acceptor + 8-HEPE (rxn59619)
11-HEPE (cpd44203): formula C20H29O3, charge -1, mass 317.447; SMILES CC/C=C\C/C=C\C=C\C(O)C/C=C\C/C=C\CCCC(=O)[O-]; InChIKey IDEHSDHMEMMYIR-WSAGHCNZSA-M; synonyms (+/-)11-HEPE; (5Z,8Z,12E,14Z,17Z)-11-hydroxyicosa-5,8,12,14,17-pentaenoate; (5Z,8Z,12E,14Z,17Z)-9-hydroxyicosapentaenoate; 9-hydroxy-(5Z,8Z,12E,14Z,17Z)-eicosapentaenoate; 9-hydroxy-(5Z,8Z,12E,14Z,17Z)-icosapentaenoate; MetaCyc 11-HEPE; reaction: O2 + Eicosapentaenoic acid + Donor-H2 <=> H2O + Acceptor + 11-HEPE (rxn60385)
a prostaglandin (cpd44204): MetaCyc Prostaglandins
a thromboxane (cpd44205): MetaCyc Thromboxanes
11-HETE (cpd44206): formula C20H31O3, charge -1, mass 319.463; SMILES CCCCC/C=C\C=C\C(O)C/C=C\C/C=C\CCCC(=O)[O-]; InChIKey GCZRCCHPLVMMJE-RLZWZWKOSA-M; synonyms (+/-)11-HETE; (5Z,8Z,12E,14Z)-11-hydroxyeicosatetraenoate; (5Z,8Z,12E,14Z)-11-hydroxyicosa-5,8,12,14-tetraenoate; (5Z,8Z,12E,14Z)-11-hydroxyicosatetraenoate; 11-hydroxy-(5Z,8Z,12E,14Z)-eicosatetraenoate; MetaCyc 11-HETE; reaction: H2O + O2 + Arachidonate => H2O2 + 11-HETE (rxn60258)
a withanolide (cpd44207): MetaCyc Withanolides
a bufadienolide (cpd44208): MetaCyc Bufadienolides
a ginsenoside (cpd44209): synonyms a panaxoside; MetaCyc Ginsenosides
9-HETE (cpd44210): formula C20H31O3, charge -1, mass 319.463; SMILES CCCCC/C=C\C/C=C\CC(O)/C=C/C=C\CCCC(=O)[O-]; InChIKey KATOYYZUTNAWSA-OIZRIKEUSA-M; synonyms (+/-)9-HETE; (5Z,7E,11Z,14Z)-9-hydroxyicosa-5,7,11,14-tetraenoate; (5Z,7E,11Z,14Z)-9-hydroxyicosatetraenoate; 9-hydroxy-(5Z,7E,11Z,14Z)-eicosatetraenoate; 9-hydroxy-(5Z,7E,11Z,14Z)-icosatetraenoate; MetaCyc 9-HETE; reaction: O2 + Arachidonate + Reduced flavin <=> H2O + H+ + Flavin + 9-HETE (rxn57313)
a cardenolide (cpd44211): MetaCyc Cardenolides
a C18 steroid (cpd44212): formula C18H30, charge 0, mass 246.435; SMILES CC12CCCC1C1CCC3CCCCC3C1CC2; InChIKey GRXPVLPQNMUNNX-UHFFFAOYSA-N; MetaCyc C18-Steroids
a steroid hormone (cpd44213): MetaCyc Steroid-Hormones
a hydroxysteroid (cpd44214): MetaCyc Hydroxysteroids
a cardiac glycoside (cpd44215): MetaCyc Cardiac-Glycosides
a C19 steroid (cpd44216): formula C19H32, charge 0, mass 260.462; SMILES CC12CCCC1C1CCC3CCCCC3(C)C1CC2; InChIKey QZLYKIGBANMMBK-UHFFFAOYSA-N; MetaCyc C19-Steroids
a steroid glucosiduronic acid (cpd44217): synonyms a steroid glucosiduronate; MetaCyc Steroid-glucosiduronic-acids
a bile alcohol (cpd44218): MetaCyc Bile-Alcohols
a dioxane (cpd44219): MetaCyc Dioxanes
a pyran (cpd44220): MetaCyc Pyrans
an epoxylated esterified omega-hydroxyacyl-sphingosine (cpd44221): formula C25H42NO7R2, charge 0; SMILES */C=C/[C@@H](O)[C@H](CO)NC(=O)C*OC(=O)CCCCCCC[C@H]1O[C@H]1/C=C/[C@H](O)CCCCC; MetaCyc EpOH-EOS; reaction: a 9R-HPODE-esterified omega-hydroxyacyl-sphingosine <=> an epoxylated esterified omega-hydroxyacyl-sphingosine (rxn58908)
a purine (cpd44222): synonyms a purine-related compound; MetaCyc Purines
a piperidine (cpd44223): MetaCyc Piperdines
a diazine (cpd44224): MetaCyc Diazines
a salinosporamide (cpd44225): MetaCyc Salinosporamides
a cyclobutane pyrimidine dimer (cpd44226): formula C10H14N4O3, charge 0; SMILES CC12C(=O)NCNC1C1(C)C(=O)NC(=O)NC21; InChIKey FUVBFHHFGQNFFS-UHFFFAOYSA-N; MetaCyc CPD-15526
a pyrrolobenzodiazepine (cpd44227): MetaCyc Pyrrolobenzodiazepines
a protectin (cpd44228): MetaCyc protectins
a maresin (cpd44229): MetaCyc Maresins
a pyridine (cpd44230): MetaCyc Pyridines
a peptido-conjugate in tissue regeneration (cpd44231): synonyms a CTR; MetaCyc CTRs
a polypyrrole (cpd44232): MetaCyc Polypyrroles
an imidazolidine (cpd44233): formula C3H9N2, charge 1, mass 72.11; SMILES C1C[NH2+]CN1; InChIKey WRYCSMQKUKOKBP-UHFFFAOYSA-O; MetaCyc Imidazolidines
17-HDoHE (cpd44234): formula C22H31O3, charge -1, mass 343.485; SMILES CC/C=C\CC(O)/C=C/C=C\C/C=C\C/C=C\C/C=C\CCC(=O)[O-]; InChIKey SWTYBBUBEPPYCX-VIIQGJSXSA-M; synonyms (+/-)17-HDHA; (+/-)17-HDoHE; (4Z,7Z,10Z,13Z,15E,19Z)-17-hydroxydocosa-4,7,10,13,15,19-hexaenoate; 17-HDHA; 17-hydroxy DHA; 17-hydroxy-4Z,7Z,10Z,13Z,15E,19Z-docosahexaenoate; MetaCyc 17-HDoHE
a diazaborine (cpd44235): formula C14H15BN2O3S, charge 0; SMILES CC1=CCC(S(=O)(=O)N2N=Cc3ccccc3B2O)C=C1; InChIKey GHCXTOLLVHJKBZ-UHFFFAOYSA-N; MetaCyc CPD0-1228
a quinazoline (cpd44236): MetaCyc Quinazolines
7-HDoHE (cpd44237): formula C22H31O3, charge -1, mass 343.485; SMILES CC/C=C\C/C=C\C/C=C\C/C=C\C=C\C(O)C/C=C\CCC(=O)[O-]; InChIKey OZXAIGIRPOOJTI-XJAVJPOHSA-M; synonyms (+/-)7-HDHA; (+/-)7-HDoHE; (4Z,8E,10Z,13Z,16Z,19Z)-7-hydroxydocosa-4,8,10,13,16,19-hexaenoate; (4Z,8E,10Z,13Z,16Z,19Z)-7-hydroxydocosahexaenoate; (4Z,8Z,10Z,13Z,16Z,19Z)-7-hydroxy-4,8,10,13,16,19-docosahexaenoate; 7-HDHA; 7-hydroxy-4Z,8E,10Z,13Z,16Z,19Z-docosahexaenoate; 7-hydroxydocosahexaenoate; MetaCyc 7-HDoHE; reaction: H2O + 7-HDoHE => 2 GSH + (7S)-hydroperoxy-(4Z,8E,10Z,13Z,16Z,19Z)-docosahexaenoate (rxn60695)
a benzimidazole (cpd44238): MetaCyc Benzimidazoles
20-HDoHE (cpd44239): formula C22H31O3, charge -1, mass 343.485; SMILES CCC(O)/C=C/C=C\C/C=C\C/C=C\C/C=C\C/C=C\CCC(=O)[O-]; InChIKey YUZXOJOCNGKDNI-LFVREGEGSA-M; synonyms (+/-)20-HDHA; (+/-)20-HDoHE; (4Z,7Z,10Z,13Z,16Z,18E)-20-hydroxydocosa-4,7,10,13,16,18-hexaenoate; 20-HDHA; 20-hydroxy DHA; 20-hydroxy-4Z,7Z,10Z,13Z,16Z,18E-docosahexaenoate; MetaCyc 20-HDoHE; reaction: O2 + Docosahexaenoic acid + Donor-H2 <=> H2O + Acceptor + 20-HDoHE (rxn58173)
a pyrrolidine (cpd44240): MetaCyc Pyrrolidines
a 2-5-diketopiperazine (cpd44241): formula C4H4N2O2R2, charge 0; SMILES *C1NC(=O)C(*)NC1=O; MetaCyc 2-5-Diketopiperazines
10-HDoHE (cpd44242): formula C22H31O3, charge -1, mass 343.485; SMILES CC/C=C\C/C=C\C/C=C\C=C\C(O)C/C=C\C/C=C\CCC(=O)[O-]; InChIKey DDCYKEYDTGCKAS-SKSHMZPZSA-M; synonyms (+/-)10-HDHA; (+/-)10-HDoHE; (4Z,7Z,11E,13Z,16Z,19Z)-10-hydroxydocosa-4,7,11,13,16,19-hexaenoate; 10-HDHA; 10-hydroxy-4Z,7Z,11E,13Z,16Z,19Z-docosahexaenoate; MetaCyc 10-HDoHE; reaction: O2 + Docosahexaenoic acid + Donor-H2 <=> H2O + Acceptor + 10-HDoHE (rxn60538)
a pteridine (cpd44243): MetaCyc Pteridines
8-HDoHE (cpd44244): formula C22H31O3, charge -1, mass 343.485; SMILES CC/C=C\C/C=C\C/C=C\C/C=C\CC(O)/C=C/C=C\CCC(=O)[O-]; InChIKey ZHBVYDMSPDDAKE-VTIZNUJUSA-M; synonyms (+/-)8-HDHA; (+/-)8-HDoHE; (4Z,6E,10Z,13Z,16Z,19Z)-8-hydroxydocosa-4,6,10,13,16,19-hexaenoate; 8-HDHA; 8-hydroxy-4Z,6E,10Z,13Z,16Z,19Z-docosahexaenoate; MetaCyc 8-HDoHE
an isoquinoline (cpd44245): MetaCyc Isoquinolines
a diazepine (cpd44246): MetaCyc Diazepines
16-HDoHE (cpd44247): formula C22H31O3, charge -1, mass 343.485; SMILES CC/C=C\C=C\C(O)C/C=C\C/C=C\C/C=C\C/C=C\CCC(=O)[O-]; InChIKey CSXQXWHAGLIFIH-VUARBJEWSA-M; synonyms (+/-)16-HDHA; (+/-)16-HDoHE; (4Z,7Z,10Z,13Z,17E,19Z)-16-hydroxydocosa-4,7,10,13,17,19-hexaenoate; 16-HDHA; 16-hydroxy DHA; 16-hydroxy-4Z,7Z,10Z,13Z,17E,19Z-docosahexaenoate; MetaCyc 16-HDoHE
a quinoline (cpd44248): MetaCyc Quinolines
11-HDoHE (cpd44249): formula C22H31O3, charge -1, mass 343.485; SMILES CC/C=C\C/C=C\C/C=C\CC(O)/C=C/C=C\C/C=C\CCC(=O)[O-]; InChIKey LTERDCBCHFKFRI-BGKMTWLOSA-M; synonyms (+/-)11-HDHA; (+/-)11-HDoHE; (4Z,7Z,9E,13Z,16Z,19Z)-11-hydroxydocosa-4,7,9,13,16,19-hexaenoate; 11-HDHA; 11-hydroxy DHA; 11-hydroxy-4Z,7Z,9E,13Z,16Z,19Z-docosahexaenoate; MetaCyc 11-HDoHE; reaction: H2O + 11-HDoHE => 2 GSH + (11S)-HpDHA (rxn59774)
a benzodiazepine (cpd44250): MetaCyc Benzodiazepines
4-HDoHE (cpd44251): formula C22H31O3, charge -1, mass 343.485; SMILES CC/C=C\C/C=C\C/C=C\C/C=C\C/C=C\C=C\C(O)CCC(=O)[O-]; InChIKey IFRKCNPQVIJFAQ-PQVBWYSWSA-M; synonyms (+/-)4-HDHA; (+/-)4-HDoHE; (5E,7Z,10Z,13Z,16Z,19Z)-4-hydroxydocosa-5,7,10,13,16,19-hexaenoate; 4-HDHA; 4-hydroxy-5E,7Z,10Z,13Z,16Z,19Z-docosahexaenoate; MetaCyc 4-HDoHE; reaction: H2O + 4-HDoHE => 2 GSH + (4S)-HpDHA (rxn59924)
a pyrroline (cpd44252): MetaCyc Pyrrolines
an azole (cpd44253): MetaCyc Azoles
an organic heteropolycyclic compound (cpd44254): MetaCyc Organic-Heteropolycyclic-Compounds
an oxacycle (cpd44255): MetaCyc Oxacycles
an organic heteromonocyclic compound (cpd44256): MetaCyc Organic-heteromonocyclic-compounds
a urolithin (cpd44257): formula C13H3O2R5, charge 0; SMILES *c1cc2c(=O)oc3c(*)c(*)ccc3c2c(*)c1*; MetaCyc Urolithins
an organonitrogen heterocyclic compound (cpd44258): MetaCyc Organonitrogen-Heterocyclic-Compounds
a nitroso compound (cpd44259): MetaCyc Nitroso-Compounds
an organonitrogen compound (cpd44260): MetaCyc Organonitrogen-Compounds
3-hydroxydecanoate (cpd44261): formula C10H19O3, charge -1, mass 187.258; SMILES CCCCCCCC(O)CC(=O)[O-]; InChIKey FYSSBMZUBSBFJL-UHFFFAOYSA-M; MetaCyc CPD-21098
a long-chain 2-methyl-branched fatty acid (cpd44262): formula C14H26O2R, charge -1; SMILES *CCCCCCCCCCCC(C)C(=O)[O-]; MetaCyc Long-Chain-2-Methyl-Fatty-Acids
a saturated fatty acid (cpd44263): MetaCyc Saturated-Fatty-Acids
an cis-hinokiresinol (cpd44264): formula C17H16O2, charge 0, mass 252.312; SMILES C=CC(/C=C\c1ccc(O)cc1)c1ccc(O)cc1; InChIKey VEAUNWQYYMXIRB-UTCJRWHESA-N; synonyms (Z)-hinokiresinol; MetaCyc CPD-17602
an trans-hinokiresinol (cpd44265): formula C17H16O2, charge 0, mass 252.312; SMILES C=CC(/C=C/c1ccc(O)cc1)c1ccc(O)cc1; InChIKey VEAUNWQYYMXIRB-ZZXKWVIFSA-N; synonyms (E)-hinokiresinol; nyasol; MetaCyc CPD-17603
a gallotannin (cpd44266): MetaCyc Gallotanins
an ellagitannin (cpd44267): MetaCyc Ellagitannins
a benzoate (cpd44268): MetaCyc Benzoates
dehydrodiconiferyl acid (cpd44269): formula C20H19O7, charge -1, mass 371.366; SMILES COc1cc(C2Oc3c(OC)cc(/C=C/C(=O)[O-])cc3C2CO)ccc1O; InChIKey FHYQIQMSODIFCP-ZZXKWVIFSA-M; synonyms (2E)-3-[2-(4-hydroxy-3-methoxyphenyl)-3-(hydroxymethyl)-7-methoxy-2,3-dihydrobenzofuran-5-yl] acrylate; DCA-C; MetaCyc CPD-18968
pinoresinol (cpd44270): formula C20H22O6, charge 0, mass 358.39; SMILES COc1cc(C2OCC3C(c4ccc(O)c(OC)c4)OCC23)ccc1O; InChIKey HGXBRUKMWQGOIE-UHFFFAOYSA-N; MetaCyc CPD-20974
secoisolariciresinol (cpd44271): formula C20H26O6, charge 0, mass 362.422; SMILES COc1cc(CC(CO)C(CO)Cc2ccc(O)c(OC)c2)ccc1O; InChIKey PUETUDUXMCLALY-UHFFFAOYSA-N; MetaCyc CPD-20975
dehydrodiconiferyl alcohol (cpd44272): formula C20H22O6, charge 0, mass 358.39; SMILES COc1cc(C2Oc3c(OC)cc(/C=C/CO)cc3C2CO)ccc1O; InChIKey KUSXBOZNRPQEON-ONEGZZNKSA-N; MetaCyc CPD-18966
lariciresinol (cpd44273): formula C20H24O6, charge 0, mass 360.406; SMILES COc1cc(CC2COC(c3ccc(O)c(OC)c3)C2CO)ccc1O; InChIKey MHXCIKYXNYCMHY-UHFFFAOYSA-N; MetaCyc CPD-20973
an acetylated amino acid (cpd44274): MetaCyc Acetylated-Amino-Acids
a glyco-amino acid (cpd44275): synonyms an amadori compound; MetaCyc Glyco-amino-acids